T-box(Val) regulon
Clostridium perfringens ATCC 13124, RegPrecise 3

Biological process: Amino acid metabolism
Effector: Val-tRNA
Regulator family: RF00230
Regulog: T-box(Val) - Clostridiaceae
Regulator type: RNA regulatory element
Size: 1 genes in 1 operons
Method: comparative genomics reconstruction; positions are relative to the first gene's start codon

Regulated operons:
Operon valS
  Element: GATACAAACAGTGAT... at -446 (score 117.9)
  valS (CPF_2175): Valyl-tRNA synthetase (EC 6.1.1.9)
